# RXRA-SQSTM1-VDR complex

Organism: Homo sapiens
Source: CORUM
Cell line: Hepatic stellate cells; HEK293 cells
Purification: coimmunoprecipitation; proximity labelling technology
Reference: PMID 27728806

Results support a model according to which SQSTM1 (p62) interacts in the cytosol with VDR and RXRA and upon ligand binding, SQSTM1 is released from the VDR and favors the formation of the RXRA-SQSTM1-VDR complex in the cytosol, which is rapidly translocated to the nucleus where the co-activator NCOA1 is recruited, and the complex binds to DNA for the regulation of gene expression.

Subunits (3):
- SQSTM1 (sequestosome 1): Sequestosome-1
- VDR (vitamin D receptor): Vitamin D3 receptor
- RXRA (retinoid X receptor alpha): Retinoic acid receptor RXR-alpha

Functions: cytoplasm; regulation of DNA-templated transcription; cellular response to hormone stimulus
Disease: SQSTM1 (p62) acts as an HSC repressor and a non-cell-autonomous tumor suppressor. SQSTM1 interaction with VDR:RXR is required for their hepatic stellate cells (HSC)-inhibitory functions. Studies in vitro, in HSC-specific SQSTM1-deficient mice, and in human hepatocellular carcinoma (HCC) samples establish that SQSTM1 loss in the stroma is a common feature of HCC, and predict that therapies aimed at activating VDR effects on HSCs will be impaired by SQSTM1 deficiency.
Drugs: Using immunoprecipitaion experiments in hepatic stellate cells, it was shown that calcipotriene (calcipotriol) increases the formation of the RXRA-SQSTM1-VDR complex (PMID: 27728806).
